Target: NEU3
Organism: Homo sapiens
Identifier: Q9UQ49
Protein name: Sialidase-3

Regulation collected from pathway and interaction resources:
CAV1 (Caveolin-1) activates NEU3 [HPRD, Wang; PMID 12011038]
Signalling regulators without a cited paper, each activates NEU3: IL6 [Wang]
SP1 (Transcription factor Sp1) induces transcription of NEU3 [ExTRI, NTNU.Curated; PMID 20518744]
SP3 (Transcription factor Sp3) induces transcription of NEU3 [ExTRI, NTNU.Curated; PMID 20518744]

Intercellular roles and location: extracellular, intracellular, plasma membrane, transmembrane